# TNFRSF11A
Organism: Homo sapiens
Identifier: Q9Y6Q6
Protein name: Tumor necrosis factor receptor superfamily member 11A

Regulation collected from pathway and interaction resources:
- TNFSF11 (Tumor necrosis factor ligand superfamily member 11) activates TNFRSF11A [CellCall, CellChatDB, CellPhoneDB, CellTalkDB, DLRP, EMBRACE, Fantom5, Guide2Pharma, HPMR, HPRD, ICELLNET, IntAct, KEGG, NetPath, Ramilowski2015, SIGNOR, UniProt, Wang, connectomeDB2020, iTALK, scConnect; PMID 11581298, 9367155, 15110169, 11239407, 23333834, 94, 14741739, 20483727, 9520411, 12897775]
- TRAF6 (TNF receptor-associated factor 6) activates TNFRSF11A [BioGRID, ELM, HINT, HPRD, InnateDB, MPPI, NetPath, SIGNOR, SPIKE; PMID 11809792, 12140561, 10025951, 10075662, 11406619, 9685412, 9852070, 10635328, 17544369, 17145710]
- MAP3K7 (Mitogen-activated protein kinase kinase kinase 7) acts on TNFRSF11A [HPRD, InnateDB, NetPath, PhosphoPoint; PMID 11809792]
- SRC (Proto-oncogene tyrosine-protein kinase Src) acts on TNFRSF11A [HPRD, NetPath, PhosphoPoint; PMID 10635328]
- SPI1 (Transcription factor PU.1) induces transcription of TNFRSF11A [ARACNe-GTEx, ExTRI, GEREDB, TRRUST, DoRothEA confidence D; PMID 16083856, 18759249]
- CNOT3 (CCR4-NOT transcription complex subunit 3) represses transcription of TNFRSF11A [SIGNOR; PMID 24550297]
- FOXP3 (Forkhead box protein P3) regulates transcription of TNFRSF11A [HTRIdb; PMID 20554955]
- hsa-miR-503 targets the mRNA of TNFRSF11A [miRTarBase; PMID 23821519]
- Binding partners, no direction known: CBL [HPRD, NetPath; PMID 11406619]; CBLB [HPRD, NetPath; PMID 11406619]; FHL2 [HPRD, NetPath; PMID 16184196]; GAB2 [HPRD, NetPath; PMID 15750601, 19171907]; TAB2 [HPRD, InnateDB, NetPath; PMID 11809792]; TRAF1 [HINT, HPRD, NetPath, SPIKE; PMID 10025951, 9852070, 9774460, 10635328, 16713569]; TRAF3 [HINT, HPRD, NetPath; PMID 10025951, 9852070, 9774460, 10635328]; TRAF5 [HINT, HPRD, InnateDB, MPPI, NetPath, SPIKE; PMID 10075662, 9685412, 9852070, 10025951, 9774460, 17145710]

Intercellular roles and location: adhesion, cell adhesion, cell surface, extracellular, intracellular, plasma membrane, plasma membrane transmembrane, receptor, transmembrane, transmembrane predicted
NetPath pathways: Receptor activator of nuclear factor kappa-B ligand (RANKL); Tumor necrosis factor (TNF) alpha